GDP-perosamine N-acetyltransferase
Rhea reaction RHEA:36811

Enzyme classification: EC 2.3.1.227, GDP-perosamine N-acetyltransferase
Equation: GDP-alpha-D-perosamine + acetyl-CoA = GDP-N-acetyl-alpha-D-perosamine + CoA + H(+)
Left side:
- GDP-alpha-D-perosamine [GDP-4-amino-4,6-dideoxy-α-D-mannose(1−)]: CHEBI:73996; formula C16H25N6O14P2, charge -1; SMILES C[C@H]1O[C@H](OP(=O)([O-])OP(=O)([O-])OC[C@H]2O[C@@H](n3cnc4c(=O)[nH]c(N)nc43)[C@H](O)[C@@H]2O)[C@@H](O)[C@@H](O)[C@@H]1[NH3+]
- acetyl-CoA [acetyl-CoA(4−)]: CHEBI:57288; formula C23H34N7O17P3S, charge -4; SMILES CC(=O)SCCNC(=O)CCNC(=O)[C@H](O)C(C)(C)COP(=O)([O-])OP(=O)([O-])OC[C@H]1O[C@@H](n2cnc3c(N)ncnc32)[C@H](O)[C@@H]1OP(=O)([O-])[O-]
Right side:
- GDP-N-acetyl-alpha-D-perosamine [GDP-N-acetyl-α-D-perosamine(2−)]: CHEBI:73997; formula C18H26N6O15P2, charge -2; SMILES CC(=O)N[C@H]1[C@H](O)[C@H](O)[C@@H](OP(=O)([O-])OP(=O)([O-])OC[C@H]2O[C@@H](n3cnc4c(=O)[nH]c(N)nc43)[C@H](O)[C@@H]2O)O[C@@H]1C
- CoA [coenzyme A(4−)]: CHEBI:57287; formula C21H32N7O16P3S, charge -4; SMILES CC(C)(COP(=O)([O-])OP(=O)([O-])OC[C@H]1O[C@@H](n2cnc3c(N)ncnc32)[C@H](O)[C@@H]1OP(=O)([O-])[O-])[C@@H](O)C(=O)NCCC(=O)NCCS
- H(+) [hydron]: CHEBI:15378; formula H, charge 1; SMILES [H+]
Reaction SMILES (left to right): C[C@H]1O[C@H](OP(=O)([O-])OP(=O)([O-])OC[C@H]2O[C@@H](N3C=NC4=C3N=C(N)NC4=O)[C@H](O)[C@@H]2O)[C@@H](O)[C@@H](O)[C@@H]1[NH3+].CC(=O)SCCNC(=O)CCNC(=O)[C@H](O)C(C)(C)COP(=O)([O-])OP(=O)([O-])OC[C@H]1O[C@@H](N2C=NC3=C2N=CN=C3N)[C@H](O)[C@@H]1OP(=O)([O-])[O-]>>CC(=O)N[C@H]1[C@H](O)[C@H](O)[C@@H](OP(=O)([O-])OP(=O)([O-])OC[C@H]2O[C@@H](N3C=NC4=C3N=C(N)NC4=O)[C@H](O)[C@@H]2O)O[C@@H]1C.CC(C)(COP(=O)([O-])OP(=O)([O-])OC[C@H]1O[C@@H](N2C=NC3=C2N=CN=C3N)[C@H](O)[C@@H]1OP(=O)([O-])[O-])[C@@H](O)C(=O)NCCC(=O)NCCS.[H+]
Status: approved, chemically balanced.
Cross-references: KEGG R10514; MetaCyc RXN-14698

Enzymes curated in Swiss-Prot (1 proteins, 1 organisms):
- Escherichia coli O157:H7: perB, GDP-perosamine N-acetyltransferase (Q7DBF7; experimental; PMID:18201574)

Literature: PMID:11479276
